Candidate Homo sapiens genes, from OCR of the figure and alias matching: NOTCH4, NOTCH1, NOTCH2, NOTCH3, CSHL1

Caption: The Notch signalling pathway. Notch binds to one of its ligands and then results in two sequential proteolytic cleavages of the receptor. The latter involves the release of the intracellular part of Notch receptor, which is NICD. It transfers into the nucleus and then associates with RBP-J and the Mam to activate specific transcription. Notch pathway participates in the transcriptional regulation of multiple genes
Paper: The Interaction Between Niche and Hematopoietic Stem Cells. Chaoyu Wang, et al. Indian J Hematol Blood Transfus. 2016 Dec;32(4):377-382. PMC5074965, F2
Pathway figure: The Notch signalling pathway
